Dicyanocobinamide salvage pathway in Halobacterium salinarum (strain ATCC 700922 / JCM 11081 / NRC-1) (Halobacterium halobium)

Class: Cofactor biosynthesis

Member: Adenosylcobinamide amidohydrolase, gene cbiZ (VNG_1583C), UniProt Q9HPK9, EC 3.5.1.90
  adenosylcob(III)inamide + H2O = (R)-1-aminopropan-2-ol + adenosylcob(III)yrate [RHEA:23504]
  Function: Converts adenosylcobinamide (AdoCbi) to adenosylcobyric acid (AdoCby), an intermediate of the de novo coenzyme B12 biosynthetic route.
